Organism: Sclerotinia sclerotiorum (strain ATCC 18683 / 1980 / Ss-1) (White mold) (Whetzelinia sclerotiorum)

Sub-pathway: protein N(6)-(lipoyl)lysine from octanoyl-[acyl-carrier-protein]
Step 2 of 2: Lipoyl synthase, mitochondrial, gene SS1G_09179, UniProt A7EV21, EC 2.8.1.8
  [[Fe-S] cluster scaffold protein carrying a second [4Fe-4S](2+) cluster] + N(6)-octanoyl-L-lysyl-[protein] + 2 oxidized [2Fe-2S]-[ferredoxin] + 2 S-adenosyl-L-methionine + 4 H(+) = [[Fe-S] cluster scaffold protein] + N(6)-[(R)-dihydrolipoyl]-L-lysyl-[protein] + 4 Fe(3+) + 2 hydrogen sulfide + 2 5'-deoxyadenosine + 2 L-methionine + 2 reduced [2Fe-2S]-[ferredoxin] [RHEA:16585]
  Cofactors: [4Fe-4S] cluster
  Location: Mitochondrion
  Function: Catalyzes the radical-mediated insertion of two sulfur atoms into the C-6 and C-8 positions of the octanoyl moiety bound to the lipoyl domains of lipoate-dependent enzymes, thereby converting the octanoylated domains into lipoylated derivatives.
  Evidence for the pathway: by sequence model

Pathway: protein lipoylation via endogenous pathway (protein modification) in Sclerotinia sclerotiorum (strain ATCC 18683 / 1980 / Ss-1) (White mold) (Whetzelinia sclerotiorum).
